Organism: Homo sapiens
Location: Cell membrane; Multi-pass membrane protein
General function: Involved in G-protein coupled receptor protein signaling pathway
Specific function: Low-affinity receptor for leukotrienes including leukotriene B4. Mediates chemotaxis of granulocytes and macrophages. The response is mediated via G-proteins that activate a phosphatidylinositol-calcium second messenger system. The rank order of affinities for the leukotrienes is LTB4 > 12-epi-LTB4 > LTB5 > LTB3
Domains: 7tm_1 (PF00001)

Associated metabolites:
Calcium; Leukotriene B4

Gene Ontology:
Component: cell part; integral to membrane; intrinsic to membrane; membrane part
Function: leukotriene receptor activity; g-protein coupled receptor activity; transmembrane receptor activity; signal transducer activity; molecular transducer activity; receptor activity
Process: g-protein coupled receptor protein signaling pathway; cell surface receptor linked signaling pathway; signaling pathway; signaling

References:
PMID 12044878, PMID 11181995, PMID 10913346, PMID 10934230, PMID 11006272, PMID 10889186

Protein: Leukotriene B4 receptor 2 (gene LTB4R2, UniProt Q9NPC1, HMDBP07787, locus 14q11.2-q12); also called LTB4 receptor JULF2, LTB4-R 2, LTB4-R2, Leukotriene B4 receptor BLT2, Seven transmembrane receptor BLTR2, SubName: HCG2043009